Pathway figure: Enhancement of Auranofin-Induced Apoptosis in MCF-7 Human Breast Cells by Selenocystine, a Synergistic Inhibitor of Thioredoxin Reductase
Paper: Enhancement of Auranofin-Induced Apoptosis in MCF-7 Human Breast Cells by Selenocystine, a Synergistic Inhibitor of Thioredoxin Reductase. Chaoran Liu, et al. PLoS One. 2013;8(1):e53945. PMC3544722, F9
Text mining of the figure suggests these Homo sapiens genes: MDM2, BAX, BAD

Caption: AF inhibits the Trx-reduced activity of TrxR, whereas SeC competes with Trx and causes ROS accumulation. AF and SeC synergistically induce DNA damage, AKT and ERK dephosphorylation and result in the activation of p53 pathway, which in turn trigger mitochondrial dysfunction to amplify the apoptotic signals.
